MNXR196685: reaction in the MetaNetX namespace

Reaction: kauralexin B1 (MNXM1365608) + 3 an oxidized flavin (MNXM729100) + 4 H2O (WATER) = ent-isokaurene (MNXM2822) + 3 a reduced flavin (MNXM728238) + 3 O2 (MNXM735438)
Not balanced or not checked.
EC numbers: 1.14.14

The same reaction in each source database:
- MetaCyc RXN-12602: ent-isokaurene + 3 dioxygen + 3 a reduced [NADPH-hemoprotein reductase] => kauralexin B1 + 4 H2O + 3 an oxidized [NADPH-hemoprotein reductase] + H+
